Organism: Mycobacteriaceae
Source: RegPrecise 3
Regulator type: Transcription factor
Genomes: Mycobacterium sp. JLS (8 genes); Mycobacterium smegmatis str. MC2 155 (12 genes); Mycobacterium vanbaalenii PYR-1 (13 genes); Mycobacterium abscessus ATCC 19977 (7 genes)
Most common sites: ATTGGTCTATACCAAT, ATTGGTATAGACCAAT, ATTGGTCTAGACCAAT, ATTGGTATAGACCAGT, ATTGGCCCAGACCACA, GGTGGTCTATACCAAC

Regulated gene orthologs, most conserved first:
- phnF (Transcriptional regulator for phosphonate utilization, GntR family): 4 of 4 genomes (Mjls_1316, MSMEG_0286, Mvan_0056, MAB_1498c)
- COG0665 (Putative FAD dependent oxidoreductase): 4 of 4 genomes (Mjls_1318, MSMEG_0288, Mvan_0054, MAB_1499)
- COG4341 (HD phosphohydrolase-like protein): 3 of 4 genomes (Mjls_1317, MSMEG_0287, Mvan_0055)
- phnX (Phosphonoacetaldehyde hydrolase (EC 3.11.1.1)): 3 of 4 genomes (Mjls_1319, Mvan_0053, MAB_1500)
- phnD (Phosphonate ABC transporter phosphate-binding periplasmic component (TC 3.A.1.9.1)): 3 of 4 genomes (Mjls_1320, MSMEG_0649, Mvan_2904)
- phnC (Phosphonate ABC transporter ATP-binding protein): 3 of 4 genomes (Mjls_1321, MSMEG_0647, Mvan_2905)
- phnE (Phosphonate ABC transporter permease protein phnE (TC 3.A.1.9.1)): 3 of 4 genomes (Mjls_1322, MSMEG_0646, Mvan_2906)
- phnS (Probable 2-aminoethylphosphonate ABC transporter, periplasmic protein): 3 of 4 genomes (MSMEG_6668, Mvan_5734, MAB_1501)
- phnU (Probable 2-aminoethylphosphonate ABC transporter, permease protein 1): 3 of 4 genomes (MSMEG_6669, Mvan_5733, MAB_1503)
- phnV (Probable 2-aminoethylphosphonate ABC transporter, permease protein 2): 3 of 4 genomes (MSMEG_6670, Mvan_5732, MAB_1504)
- phnT (Probable 2-aminoethylphosphonate ABC transporter, ATP-binding protein): 3 of 4 genomes (MSMEG_6671, Mvan_5731, MAB_1502)
- COG1063 (Phosphonate catabolism associated alcohol dehydrogenase): 2 of 4 genomes (Mjls_1323, Mvan_2907)
- COG1524 (Alkaline phosphodiesterase I (EC 3.1.4.1) / Nucleotide pyrophosphatase (EC 3.6.1.9)): 2 of 4 genomes (MSMEG_6672, Mvan_5730)
- phnF2 (Transcriptional regulator for phosphonate utilization, GntR family): 1 of 4 genomes (MSMEG_0650)

Regulog: PhnF - Mycobacteriaceae
Biological process: Phosphonate utilization; 2-aminoethylphosphonate utilization
Regulator family: GntR/Others
